Pathway: L-proline biosynthesis
Organism: Salmonella newport (strain SL254)

Class: Amino-acid biosynthesis

Sub-pathway: L-glutamate 5-semialdehyde from L-glutamate
Step 1 of 2: Glutamate 5-kinase, gene proB (SNSL254_A0362), UniProt B4SVW5, EC 2.7.2.11
  L-glutamate + ATP = L-glutamyl 5-phosphate + ADP [RHEA:14877]
  Location: Cytoplasm
  Evidence for the pathway: by sequence model
Step 2 of 2: Gamma-glutamyl phosphate reductase, gene proA (SNSL254_A0363), UniProt B4SVW6, EC 1.2.1.41
  L-glutamate 5-semialdehyde + phosphate + NADP(+) = L-glutamyl 5-phosphate + NADPH + H(+) [RHEA:19541]
  Location: Cytoplasm
  Evidence for the pathway: by sequence model
